PTGS1 (prostaglandin-endoperoxide synthase 1 (prostaglandin G/H synthase and cyclooxygenase))
Signalling relations curated in SPIKE. Organism: Homo sapiens.

- Upstream: ERK activates (+) PTGS1 by transcription regulation [Naor 2007, PMID 17138645]
- Upstream: JNK activates (+) PTGS1 by transcription regulation. Arnon coment: Indirect regulation [Naor 2007, PMID 17138645]
- Upstream: PLA2G6 activates (+) PTGS1 by transcription regulation. Aenon coment: possibly indirect [Naor 2007, PMID 17138645]
- Upstream: MAPK14 activates (+) PTGS1 by transcription regulation [Naor 2007, PMID 17138645]